Automatic matches of the figure's words to Homo sapiens gene names (unchecked): ADCY4, ADCY10, YY1AP1, ADCY9, AKT1, AKT3, ADCY7, ADCY5, PML, ADCY6, YWHAQ, TP73, AKT2, ADCY1, ADCY3, ABL1, EP300, ADCY8, ADCY2

Caption: Involvement of YAP in the DNA damage response. Schematic representation of the DNA damage response induced by Cisplatin (CDDP) treatment. It was shown to signal c-Abl-mediated YAP phosphorylation, resulting in YAP nuclear localization and increased p73 binding and activation of pro-apoptotic genes. By contrast, active Akt counters this effect by phosphorylating YAP and sequestering it at the cytoplasmic level.
Paper: PML Surfs into HIPPO Tumor Suppressor Pathway. Sabrina Strano, et al. Front Oncol. 2013;3:36. PMC3585432, F2
Pathway figure: Involvement of YAP in the DNA damage response
